A biochemical reaction

Equation
Norbelladine + S-Adenosyl-L-methionine <=> 4'-O-Methylnorbelladine + S-Adenosyl-L-homocysteine

Compounds
* S-Adenosyl-L-methionine (C00019, C15H22N6O5S)
* S-Adenosyl-L-homocysteine (C00021, C14H20N6O5S)
* Norbelladine (C16701, C15H17NO3)
* 4'-O-Methylnorbelladine (C16702, C16H19NO3)

Substrate-product pairs
* Norbelladine / 4'-O-Methylnorbelladine (RC00392)

Pathways
* Isoquinoline alkaloid biosynthesis (map00950)
* Biosynthesis of secondary metabolites (map01110)

This reaction is S-adenosyl-L-methionine:norbelladine O-methyltransferase.
KEGG reaction R08437

Enzymes
* norbelladine O-methyltransferase (EC 2.1.1.336)

Orthologs
* norbelladine O-methyltransferase (N4OMT, K21311)

Cross-references
* RHEA: 51271
